Regulator: MMP26
Type: protein
Organism: Homo sapiens
Identifier: Q9NRE1
Protein name: Matrix metalloproteinase-26

Targets:
MMP26 up-regulates ECM_disassembly (phenotype) (indirect). PMID 17318226
MMP26 down-regulates ECM (stimulus) (indirect). PMID 17318226